# cystic fibrosis

Organism: Homo sapiens
Source: PhosphoSitePlus disease-associated sites

Proteins with decreased modification (1):
- KRT18 (keratin 18): S53-p decreased (increased phosphorylation caused by curcumin rescue of CFTR F508 deletion); PMID 16424149

Proteins with other changes (1):
- CFTR (CF transmembrane conductance regulator): S1045-p mutation of site (S1045Y-CFTR mutation); PMID 27261451
